# TRIM38
Type: protein
Organism: Homo sapiens
Identifier: O00635
Protein name: E3 ubiquitin-protein ligase TRIM38

Targets:
TRIM38 destabilizes TRAF6 by polyubiquitination. PMID 22323536
TRIM38 destabilizes TRIM38 by polyubiquitination. PMID 21306652